The Ion-translocating Microbial Rhodopsin (MR) Family (TC 3.E.1) (part 2 of 2)
============================================================

Transporter Classification Database family. Class 3: Primary Active Transporters; subclass 3.E: Light absorption-driven transporters. Superfamily: Transporter-Opsin-G protein-coupled receptor (TOG) Superfamily. 73 transport systems.

3.E.1.6.2  Xanthorhodopsin, a proton pump with a carotenoid antenna, salinixanthin (Lanyi and Balashov 2008). A crystal structure (1.9 Å resolution) is available (Luecke et al., 2008).
Example: Xanthorhodopsin with a salinixanthin chromophore of Salinibacter ruber (Q2S2F8) [Bacteroidetes]
Substrates: hydron
Protein: Q2S2F8 - Xanthorhodopsin - Salinibacter ruber - 7 TMS - Secreted
Structures: 3DDL
PMIDs: 16330755
Pfam: PF01036

3.E.1.6.3  Gloeobacter rhodopsin (GT) of 298 aas and 7 TMSs (associates with salinixanthin, the light-harvesting carotenoid antenna of xanthorhodopsin) (Imasheva et al., 2009Hashimoto et al., 2010). Expression in a chemotrophic E. coli enabled light-driven phototrophic energy generation (Kim et al. 2017). The X-ray crystallographic structure and oligomeric state have been described (Morizumi et al. 2019). The structural characteristics of GR's hydrogen bonding network in the transmembrane domain as well as the displacement of extracellular sides of the TMS resemble those of XR. The pH-dependent pentamer form of GR was documented. Structural motifs (extended helices, 3-omega motif and flipped B-C loop) typical of other characterized rhodopsins, were also identified (Morizumi et al. 2019). This proton outward pumping rhodopsin interacts with a helix-turn-helix transcriptional regulator and regulats gene expression. ATP-binding cassette (ABC) transporters and the self-regulation of G. violaceus transcriptional regulator (GvTcR) are regulated by light, and gene regulation was observed in G. violaceus using the real-time PCR (Shim et al. 2024).
Example: Rhodopsin of Gloeobacter violaceus (Q7NP59) [Bacteria]
Substrates: hydron
Protein: Q7NP59 - Gll0198 protein - Gloeobacter violaceus - 7 TMS - Cell inner membrane / Multi-pass membrane protein
Structures: 6NWD
PMIDs: 14621292
Pfam: PF01036

3.E.1.6.4  Bacteriorhodopsin-like circadian clock related protein (Okamoto and Hastings, 2003)
Example: BacRhodopsin of Pyrocystis lunula (Q8GZE7) [Dinoflagellates (Alveolata)]
Substrates: hydron
Protein: Q8GZE7 - Rhodopsin - Pyrocystis lunula (Dinoflagellate) - 7 TMS
Pfam: PF01036

3.E.1.6.5  H+-pumping bacteriorhodopsin, Brho or ESR (Petrovskaya et al. 2010). Photoelectric potential generation correlates with the ESR structure and proposed mechanism of proton transfer (Siletsky et al. 2016). Proteoliposomes with unidirectional orientation using ESR from Exiguobacterium sibiricum have been prepared. Three ESR hybrids with soluble protein domains (mCherry or thioredoxin at the C-terminus and Caf1M chaperone at the N-terminus) were obtained and characterized (Petrovskaya et al. 2023).
Example: Brho of Exiguobacterium sibiricum (B1YFV8) [Bacteria]
Substrates: hydron
Protein: B1YFV8 - Rhodopsin - Exiguobacterium sibiricum (strain DSM 17290 / JCM 13490 / 255-15) - 7 TMS
Structures: 4HYJ
Pfam: PF01036

3.E.1.6.6  Proton pumping proteorhodopsin of 253 aas (Kimura et al. 2011).
Example: Proteorhodopsin of Nonlabens dokdonensis (Donghaeana dokdonensis) [Bacteroidetes]
Substrates: hydron
Protein: L7W6K7 - Proteorhodopsin - Nonlabens dokdonensis (strain DSM 17205 / KCTC 12402 / DSW-6) - 7 TMS

3.E.1.6.7  Na+ or H+ pumping bacteriorhodopsin, NaR, Kr2 or KR2 (Krokinobacter rhodopsin 2), of 280 aas and 7 TMSs. It uses light to pump protons or sodium ions from the cell depending on the ionic composition of the medium. In cells suspended in a KCl solution, NaR functions as a light-driven proton pump, whereas in a NaCl solution, it exhibits light-driven sodium ion pumping, a novel activity within the rhodopsin family (da Silva et al. 2015). A cation switch controls its conformations, and specific interactions of Na+ with the half-channels open an appropriate path for ion translocation (da Silva et al. 2015). Several high resolution x-ray structures have been solved (4XTO, Kato et al. 2015). Putative Na+ binding sites have been identified, and it was shown how protonation and conformational changes gate the ion through these sites toward the extracellular side (Suomivuori et al. 2017). Evidence for homology of this and other microbial rhodopsin with GPCR receptors including mamalian rhodopsins has been presented (Yee et al. 2013; Shalaeva et al. 2015). The 3-d structures have been determined by different groups (3X3B_A,B, 4XT0_A-E; 5JRF_A, and 6RF4_A-E). A covalent bond between Lys-255 and the polypeptide chain is responsible for stable retinal chromophore binding and sodium-pumping activity of KR2,but not for transport activity (Ochiai et al. 2023). Light-driven Na+-pumping rhodopsin (NaR) has been reviewed with an overview of structural and functional studies encompassing ground/intermediate-state structures and photocycle kinetics (Yang and Chen 2023). The review focuses on (1) unraveling the translocation pathway of Na+; (2) examining the role of structural changes within the photocycle, particularly in the O state, in facilitating Na+ transport; and (3) investigating the timing of Na+ uptake/release.
Example: NaR of Dokdonia eikasta (Krokinobacter eikastus)
Substrates: sodium(1+), hydron
Protein: N0DKS8 - Sodium pumping rhodopsin - Dokdonia eikasta - 7 TMS
Structures: 3X3B, 3X3C, 4XTL, 4XTN, 4XTO, 5JRF, 6REW, 6REX, 6REZ, 6RF0, 6RF1, 6RF3, 6RF4, 6RF5, 6RF6, 6RF7, 6RF9, 6RFA, 6RFB, 6RFC, 6TK1, 6TK2, 6TK3, 6TK4, 6TK5, 6TK6, 6TK7, 6XYT, 6YBY, 6YBZ, 6YC0, 6YC1, 6YC2, 6YC3, 6YC4, 6YT4

3.E.1.6.8  Proteorhodopsin of 246 aas and 7 TMSs, Pro. A light-driven Na+ pump (Bertsova et al. 2015).
Example: Proteorhodopsin of Dokdonia sp. PRO95
Substrates: sodium(1+)
Protein: C0KTK1 - Proteorhodopsin - Dokdonia sp. PRO95 - 7 TMS

3.E.1.6.9  Bacteriorhodopsin (thermophilic rhodopsin; TR) of 260 aas and 7 TMSs. 53% identical to xanthorhodopsin (TC# 3.E.1.6.2). It is a photoreceptor protein with extremely high thermal stability and a light-driven electrogenic proton pump. The x-ray crystal structure revealed the presence of a putative binding site for a carotenoid antenna and a larger number of hydrophobic residues and aromatic-aromatic interactions than in most microbial rhodopsins (Tsukamoto et al. 2016). The structural changes upon thermal stimulation involved a thermally induced structure in which an increase of hydrophobic interactions in the extracellular domain, the movement of extracellular domains, the formation of a hydrogen bond, and the tilting of transmembrane helices were observed. An extracellular LPGG motif between helices F and G may play an important role in thermal stability, acting as a "thermal sensor" (Tsukamoto et al. 2016).
Example: Bacteriorhodopsin of Thermus thermophilus
Substrates: hydron
Protein: H9ZSC3 - Bacteriorhodopsin - Thermus thermophilus JL-18 - 7 TMS
Structures: 5AZD

3.E.1.6.10  Uncharaacterized bacteriorhodopsin of 289 aas and 7 TMSs.
Example: UP of Parvularcula oceani
Protein: WP_051882385.1 - hypothetical protein - Parvularcula oceani - 7 TMS

3.E.1.6.11  Uncharacterized bacteriorhodopsin of 321 aas and 7 TMSs.
Example: UP of Parvularcula oceani
Protein: WP_051881578.1 - hypothetical protein - Parvularcula oceani - 7 TMS

3.E.1.6.12  Blue-light absorbing proteorhodopsin (BPR) of 251 aas and 8 TMSs including a cleavable N-terminal TMS. BPR does not rely on the Sec pathway for inner membrane integration (Soto-Rodríguez and Baneyx 2018). The BPR signal sequence is recognized by the signal recognition particle (SRP; a protein that orchestrates the cotranslational biogenesis of inner membrane proteins) and serves as a beneficial "pro" domain rather than a traditional secretory peptide. It is a light-driven proton pump that may have a regulatory rather than energy harvesting function, based on light-induced opening of proton channels to modulate cell physiology depending on light intensity variations. It could therefore be a sensory rhodopsin, potentially associated with a transducer component. It presents a much slower photocycle than that of the green-absorbing proteorhodopsin, probably an adaptation to the intensity of solar illumination at a depth of 75m, where this bacterium was collected. Transport occurs only at pHs above 7 and is unidirectional.
Example: BPR of Gamma-proteobacterium Hot 75m4
Substrates: hydron
Protein: Q9AFF7 - Blue-light absorbing proteorhodopsin - Gamma-proteobacterium Hot 75m4 - 8 TMS - Cell membrane / Multi-pass membrane protein
Structures: 4KLY, 4KNF

3.E.1.6.13  Viral rhodopsin II (RhoII) of 211 aas and 7 TMSs, OLPVRII, a VirChR1, a Na+/K+ channel that does not transport Ca2+. It forms a pentamer, with a symmetrical, bottle-like central channel with the narrow vestibule in the cytoplasmic part covered by a ring of 5 arginines, whereas 5 phenylalanines form a hydrophobic barrier in its exit (Bratanov et al. 2019). The proton donor, E42, is in helix B. The structure is unique among known rhodopsins. Structural and functional data and molecular dynamics suggest that OLPVRII might be a light-gated pentameric ion channel analogous to pentameric ligand-gated ion channels. A photon (hν) causes neural firing. The 1.4 Å structure has been determined revealing a unique ion transport pathway through the protein (Zabelskii et al. 2020).
Example: OLPVR1 of Organic Lake phycodnavirus
Substrates: sodium(1+), potassium(1+)
Protein: F2Y2Z0 - Uncharacterized protein - Organic Lake phycodnavirus - 7 TMS - Membrane / Multi-pass membrane protein

3.E.1.6.14  Chloride (Cl-) pumping rhodopsin of 272 aas and 7 TMSs. It may pump Cl-, Br-, I-, and NO3- (Kikukawa 2021).
Example: NTQ rhodopsin of Nonlabens marinus
Substrates: chloride, bromide, iodide, nitric acid
Protein: W8VZW3 - Chloride pumping rhodopsin - Nonlabens marinus S1-08 - 7 TMS - Membrane / Multi-pass membrane protein

3.E.1.6.15  Bellilinea Na+-pumping rhodopsin, BeNaR, of 269 aas and 7 TMSs. Kurihara et al. 2023 identified and characterized a rhodopsin from a thermophilic bacterium, Bellilinea sp. Recombinant Escherichia coli cells expressing this rhodopsin showed light-induced alkalization of the medium only in the presence of Na+, and the alkalization signal was enhanced by addition of a protonophore, indicating an outward Na+ pump function across the cellular membrane. Its Na+-pumping activity is greater than that of the known Na+-pumping rhodopsin, KR2. Its photochemical properties included: (i) Visible spectroscopy and HPLC revealed that BeNaR had an absorption maximum at 524 nm with predominantly (>96%) the all-trans retinal conformer. (ii) Time-dependent thermal denaturation experiments revealed that BeNaR showed high thermal stability. (iii) The time-resolved flash-photolysis in the nanosecond to millisecond time domains revealed the presence of four kinetically distinctive photointermediates, K, L, M and O. (iv) Mutational analysis revealed that Asp101, which acts as a counterion, and Asp230 around the retinal were essential for the Na+-pumping activity. Kurihara et al. 2023 proposed a model for the outward Na+-pumping mechanism of BeNaR.
Example: BeNaR of Bellilinea caldifistulae
Substrates: sodium(1+)
Protein: WP_061913042.1 - bacteriorhodopsin - Bellilinea caldifistulae - 7 TMS

3.E.1.7.1  Channelrhodopsin-1 (chlamyrhodopsin-3) (ChR1; Cop3; CSOA) (light-gated cation (H+, Na+, K+, and Ca2+) channel) (Nagel et al., 2003). TMSs 1 and 2 are the main structures involved in desensitization involving the stabilization of the protein's conformation and the alteration of the charge distribution around the retinal-Schiff base (Zamani et al. 2017). Replacing the glutamate located at the central gate of the ion channel with positively charged amino acyl residues reverses the ion selectivity and allows anion (chloride, Cl-) conduction (Zhang et al. 2019). zlight-gated channelrhodopsin sparks proton-induced calcium release in guard cells (Huang et al. 2023). The mechanisms of cation transport and valence selectivity through the channelrhodopsin chimera, C1C2 (ChR1/ChR2), in the high- and low-conducting open states have been examined (Prignano et al. 2024). Electrophysiology measurements identified a single-residue substitution within the central gate, N297D, that increased Ca2+ permeability vs. Na+ by nearly two-fold at peak current, but less so at stationary current. Molecular models of dimeric wild-type C1C2 and N297D mutant channels were examined in both open states and the PMF profiles for Na+ and Ca2+ permeation through each protein using well-tempered/multiple-walker metadynamics were determined. Results of these studies agree well with experimental measurements and demonstrated that the pore entrance on the extracellular side differs from original predictions and is actually located in a gap between helices I and II. Cation transport occurs via a relay mechanism where cations are passed between flexible carboxylate sidechains lining the full length of the pore by side chain swinging, like a monkey swinging on vines. In the mutant channel, residue D297 enhances Ca2+ permeability by mediating the handoff between the central and cytosolic binding sites via direct coordination and side chain swinging. Prignano et al. 2024 also found that altered cation binding affinities at both the extracellular entrance and the central binding sites underlie the distinct transport properties of the low-conducting open state. This facilitates an understanding of ion selectivity and permeation in cation channelrhodopsins.
Example: Channelrhodopsin-1 of Chlamydomonas reinhardtii [Algae]
Substrates: chloride, calcium(2+), sodium(1+), potassium(1+), proton
Protein: Q93WP2 - ACOP1 - Chlamydomonas reinhardtii - 10 TMS - Cell membrane / Multi-pass membrane protein
Structures: 3UG9
PMIDs: 12089443
Pfam: PF01036

3.E.1.7.2  Channelrhodopsin-2 (chlamyrhodopsin-4 of 737 aas and 7 N-terminal TMSs; ChR2; CR2; Cop4; CSOB) (light-gated cation-selective ion channel (both monovalent and divalent cations (H+, Na+, K+, and Ca2+) are transported)) (Nagel et al., 2003). Berndt et al. (2010) showed that ChR2 has two open states with differing ion selectivities. The channel is fairly nonspecific at the beginning of a light pulse, and becomes more specific for protons during longer periods of light exposure. Residues involved in channel closure have been identified (Bamann et al. 2010). ChR2 is 712 aas long; the MR domain is N-terminal (Lee et al. 2015). The free energy profiles computed for proton transfer to the counterion, either via a direct jump or mediated by a water molecule, demonstrate that, when retinal is all-trans, water and protein electrostatic interactions largely favour the protonated retinal Schiff base state (Adam and Bondar 2018).
Example: Channelrhodopsin-2, CR2, of Chlamydomonas reinhardtii (Q8RUT8) [Blue light illumination of ChR2 activates an intrinsic leak channel conductive for cations. Sequence comparison of ChR2 with the related ChR1 protein revealed a cluster of charged amino acids within the predicted transmembrane domain 2 (TM2), which includes glutamates E90, E97 and E101. Charge inversion substitutions altered ChR2 function, replacement of E90 by lysine or alanine resulted in differential effects on H+- and Na+-mediated currents. These results are consistent with this glutamate side chain within TMS2 contributing to ion flux through and the cation selectivity of ChR2 (Ruffert et al., 2011). Glutamate residue-97 lies in the outer pore where it interacts with a cation to facilitate dehydration. This residue is also the primary binding target of Gd3+(Tanimoto et al., 2012). Channelrhodopsin has been converted into a light-gated chloride channel (Wietek et al. 2014). TMSs 2, 6 and 7 reorient or rearrange during the photocycle with no major differences near TMSs 3 and 4 at the dimer interface. TMS2 plays a key role in light-induced channel opening and closing in ChR2 (Müller et al. 2015). Negative charges at the extracellular side of transmembrane domain 7 funnel cations into the pore (Richards and Dempski 2015). CrChR2, is the most widely used optogenetic tool in neuroscience. Water efflux and the cessation of the ion conductance are synchronized (Lórenz-Fonfría et al. 2015). light and pH induce changes in the structure and accessibility of TMSB (Volz et al. 2016). Residues V86, K93 and N258 form a putative barrier to ion translocation. These residues contribute to cation selectivity (V86 and N258), the transition between the two open states (V86), open channel stability, and the hydrogen-bonding network (K93I and K93N) (Richards and Dempski 2017). The x-ray structure is available and reveals much about the mechanism of channel regulation (Gerwert 2017; Volkov et al. 2017). The mechanism of formation of the ion channel of ChR2 has been studed by molecular dynamics simulation and steering (Yang et al. 2019). The effects on ion channel activities of different protonation states of E90 in channelrhodopsin-2 have been described (Cheng et al. 2021). Yang et al. 2023 have designed a TRP-like biohybrid sensor by integrating upconversion nanoparticles (UCNP) and optogenetically engineered cells on a graphene transistor for infrared sensing and imaging. They used UCNP and ChR2 within the sensor in place of TRPs. (Yang et al. 2023). Light activation of ChR2 augments an influx of Na+ with a consequent inhibition of cell growth. In a K+ uptake deficient yeast strain, growth can be rescued in selective medium by the blue light induced K+ conductance of ChR (Höler et al. 2023)., Algae]
Substrates: monoatomic dication, calcium(2+), sodium(1+), potassium(1+), monoatomic monocation, hydron
Protein: Q8RUT8 - Channelrhodopsin-2 - Chlamydomonas reinhardtii - 4 TMS - Basolateral cell membrane / Multi-pass membrane protein
Structures: 3UG9, 4YZI, 6EID, 6EIG
PMIDs: 17932292, 12060707
Pfam: PF01036

3.E.1.7.3  Channelrhodopsin-2 (ChR2) of light-gated ion channel. A 6 Å projection map is available (Müller et al., 2011). Glutamate residue-97 lies in the outer pore where it interacts with a cation to facilitate dehydration. This residue is also the primary binding target of Gd3+ (Tanimoto et al., 2012). Cardiomyocytes expressing ChR2 upon optical stimulation depolarize, resulting from alterations of membrane voltage and intracellular calcium (Keshmiri Neghab et al. 2021).
Example: Channelrhodopsin-2 of Volvox carteri (B4Y105)
Substrates: ion
Protein: B4Y105 - Channelrhodopsin-2 - Volvox carteri f. nagariensis - 7 TMS
PMIDs: 19641026
Pfam: PF01036

3.E.1.7.4  Channelopsin, MChR1 (Govorunova et al., 2011). In another channelrhodopsin (CrChR2) of this family, an E97A mutation in TMS 2 prevents high affiinity binding of the inhibitor, Gd3+ and interfers with photocurrent, but this ChR1 with an alanine at this position, has low affininty for Gd3+ but normal photocurrent (Watanabe et al. 2016).
Example: MChR1 of Mesostigma viride (F8UVI5) [Plants]
Substrates: hydron
Protein: F8UVI5 - Channelopsin 1 - Mesostigma viride - 8 TMS
PMIDs: 21693637
Pfam: PF01036

3.E.1.7.5  Channel rhodopsin of 829 aas and 7 N-terminal TMSs, KnChR. Channelrhodopsins (ChRs) are light-gated cation (H+, Na+, K+, and Ca2+) channels extensively applied as optogenetics tools for manipulating neuronal activity. All ChRs have a large cytoplasmic domain. The cation channel properties of KnChR from a filamentous terrestrial alga, Klebsormidium nitens, have been described (Tashiro et al. 2021). The C-terminal cytoplasmic domain has a peptidoglycan binding domain (FimV), and modulates the ion channel properties. The channel closure rate is affected by the C-terminus moiety, and truncation of the moiety to various lengths prolongs the channel open lifetime by more than 10-fold. Two Arginine residues (R287 and R291) are crucial for altering the photocurrent kinetics. Tashiro et al. 2021 proposed that electrostatic interaction between the rhodopsin domain and the C-terminal domain accelerates the channel kinetics. Maximal sensitivity was observed at 430 and 460 nm, the former making KnChR one of the most blue-shifted ChRs, serving as a novel prototype for studying the molecular mechanism of color tuning of the ChRs.
Example: KnChR of Klebsormidium nitens
Protein: GAQ79757.1 - hypothetical protein KFL_000370310 - Klebsormidium nitens - 7 TMS

3.E.1.7.6  Catonic channelrhodopsin 1 of 630 aas and probably 7 N-terminal TMSs. (see Idzhilova et al. 2022 for reference).
Example: Channelrhodopsin 1 of Tetraselmis subcordiformis (Platymonas subcordiformis) (Carteria subcordiformis)
Substrates: cation
Protein: QJF54428 - QJF54428.1 cation channelrhodopsin 1 - Tetraselmis subcordiformis - 2 TMS

3.E.1.7.7  Cationic channelrhodopsin 3 of 511 aas and 7 probable TMSs (see Idzhilova et al. 2022
Example: Cationic channelrhodoopsin 3 of Tetraselmis subcordiformis (Platymonas subcordiformis) (Carteria subcordiformis)
Substrates: cation
Protein: QJF54429 - QJF54429.1 cation channelrhodopsin 3 - Tetraselmis subcordiformis - 6 TMS

3.E.1.7.8  Light-activated cation selective ion channel [synthetic construct] of 344 aas and 7 probable TMSs. It is also called ComV1 or Ex3mV1Co. Channelrhodopsins have been utilized in gene therapy to restore vision in patients with retinitis pigmentosa (Hatakeyama et al. 2023). Channel kinetics (tauon and tauoff) were considerably altered by the replacement of the 172nd amino acid and was dependent on the amino acid characteristics. The size of amino acids at this position correlated with tauon and decay, whereas the solubility correlated with tauon and tauoff. Molecular dynamic simulation indicated that the ion tunnel constructed by H172, E121, and R306 widened due to H172A variant, whereas the interaction between A172 and the surrounding amino acids weakened compared with H172. The bottleneck radius of the ion gate constructed with the 172nd amino acid affected the photocurrent and channel kinetics. The 172nd amino acid in ComV1 is a key residue for determining channel kinetics as its properties alter the radius of the ion gate (Hatakeyama et al. 2023).
Example: ComsV1, synthetic construct
Substrates: hydron
Protein: BDS00526.1 - light-activated cation selective ion channel - synthetic construct - 8 TMS

3.E.1.7.9  Channel rhodopsin, mVChR1, synthetic construct, of 344 aas with possibly 7 TMSs (Tomita et al. 2014). This system has been used for the development of an optogenetic gene sensitive to daylight and it use in vision restoration for people (Watanabe et al. 2021).
Example: mVChR1, a synthetic construct
Substrates: hydron
Protein: BBA21110.1 - channel rhodopsin 1 - synthetic construct - 8 TMS

3.E.1.7.10  Kalium (potassium) channelrhodoopsin 1, KCR1, of 265 aas and 7 TMSs. It shows higher selectivity for K+ than for Na+ and therefore is used to silence neurons with light (optogenetics). Replacement of the conserved cysteine residue in the TMS 3 (Cys110) with alanine or threonine results in a >1,000-fold decrease in the channel closing rate (Sineshchekov et al. 2023). Morizumi et al. 2025 single-particle cryo-EM to determine the structures of the slow-cycling mutant C110A of kalium channelrhodopsin 1 from Hyphochytrium catenoides (HcKCR1) in the dark and upon laser flash excitation. Upon photoisomerization of the retinal chromophore, the retinylidene Schiff base NH-bond reorients from the extracellular to the cytoplasmic side. This switch triggers a series of side chain reorientations and merges intramolecular cavities into a transmembrane K+ conduction pathway. Molecular dynamics simulations confirmed K+ flux through the illuminated state but not through the resting state. The overall displacement between the closed and the open structure is small, involving mainly side chain rearrangements. Asp105 and Asp116 play key roles in K+ conductance. Structure-guided mutagenesis and patch-clamp analysis revealed the roles of the pathway-forming residues in channel gating and selectivity (Morizumi et al. 2025). Kalium channelrhodopsin 1 from Hyphochytrium catenoides (HcKCR1) was the first discovered natural light-gated ion channel showing higher selectivity to K+ than to Na+ and therefore is used to silence neurons with light (optogenetics). Replacement of the conserved cysteine residue in the transmembrane helix 3 (Cys110) with alanine or threonine results in a >1,000-fold decrease in the channel closing rate (Sineshchekov et al. 2024).
Example: KCR1 of Hyphochytrium catenoides
Substrates: potassium(1+)
Protein: 8GI8_A - A Chain A, Kalium Channelrhodopsin 1 - Hyphochytrium catenoides - 7 TMS

3.E.1.7.11  ChRmine of 318 aas and 7 TMSs. It is a pump-like cation-conducting channelrhodopsin that exhibits puzzling properties (large photocurrents, red-shifted spectrum, and extreme light sensitivity) that have created new opportunities in optogenetics. ChRmine and its homologs function as ion channels but, by primary sequence, more closely resemble ion pump rhodopsins; Kishi et al. 2022 presented the 2.0 Å resolution cryo-EM structure of ChRmine, revealing architectural features atypical for channelrhodopsins: trimeric assembly, a short transmembrane-helix 3, a twisting extracellular-loop 1, large vestibules within the monomer, and an opening at the trimer interface. The authors applied this structure to design three proteins (rsChRmine and hsChRmine, conferring further red-shifted and high-speed properties, respectively, and frChRmine, combining faster and more red-shifted performance) suitable for fundamental neuroscience opportunities (Kishi et al. 2022).
Example: ChRmine of Tiarina fusa
Protein: 7SFJ-A - A Chain A, ChRmine - Tiarina fusa - 7 TMS

3.E.1.7.12  Uncharacterized protein of 931 aas with 7 N-terminal TMSs.
Example: UP of Cafeteria roenbergensis
Protein: KAA0174970.1 - hypothetical protein FNF27_03502 - Cafeteria roenbergensis - 7 TMS

3.E.1.7.13  Cation channelrhodopsin 1, partial [synthetic construct] of 334 aas and 7 TMSs.
Example: Cation-channelrhodopsin 1 (synthetic)
Substrates: inorganic cation
Protein: QIU80800.1 - cation channelrhodopsin 1, partial - synthetic construct - 7 TMS

3.E.1.7.14  Cation channel rhodopsin, CCR4, of 398 aas and 7 TMSs has higher light sensitivity than typical channelrhodopsins, and it shows superior properties as an optogenetic tool, such as minimal desensitization (Tanaka et al. 2024). Structural analyses of GtCCR2 and GtCCR4 revealed that GtCCR4 has an outwardly bent transmembrane helix, resembling the conformation of activated G-protein-coupled receptors. Spectroscopic and electrophysiological comparisons suggested that this helix bend in GtCCR4 omits channel recovery time and contributes to high light sensitivity. An electrophysiological comparison of GtCCR4 and the well-characterized optogenetic tool ChRmine revealed that GtCCR4 has superior current continuity and action-potential spike generation with less invasiveness in neurons (Tanaka et al. 2024).
Example: CCR4 of Guillardia theta
Substrates: monoatomic monocation
Protein: 8YEL_A - A Chain A, Cation channel rhodopsin 4 - Guillardia theta - 7 TMS

3.E.1.8.1  Anion-specific light-gated channel rhodopsin of 438 aas, Acr1, lacking measurable cation transport capability (Govorunova et al. 2015). The crystal structure of the light-gated anion channel, GtACR1, revealed a continuous tunnel traversing the protein from extracellular to intracellular sides (Li et al. 2021). The tunnel is the conductance channel closed by three constrictions: C1 in the extracellular half, mid-membrane C2 containing the photoactive site, and C3 on the cytoplasmic side. The crystal structure of bromide-bound GtACR1 revealed structural changes that relax the C1 and C3 constrictions, including a novel salt-bridge switch mechanism involving C1 and the photoactive site. Thus, substrate binding induces a transition from an inactivated state to a pre-activated state in the dark that facilitates channel opening by reducing free energy in the tunnel constrictions. The results provide direct evidence that the tunnel is the closed form of the channel of GtACR1 and shed light on the light-gated channel activation mechanism (Li et al. 2021). The preferential transport of NO3- by full-length Guillardia theta anion channelrhodopsin 1, ACR1, is enhanced by its extended cytoplasmic domain (Ohki et al. 2023).
Example: Arc1 of Guillardia theta
Substrates: anion
Protein: GUITHDRAFT_111593 (L1J207) - Uncharacterized protein - Guillardia theta CCMP2712 - 7 TMS
Structures: 6CSM, 6EDQ

3.E.1.8.2  Anion-specific light-gated channel rhodopsin of 438 aas, Acr2, lacking measurable cation transport capability (Govorunova et al. 2015). Two conserved carboxylates, E159 and D230, play roles in the anion transport activity of ACR2 (Kojima et al. 2018).
Example: Acr2 of Guillardia theta
Substrates: anion
Protein: GUITHDRAFT_146828 (L1IFZ3) - Uncharacterized protein - Guillardia theta CCMP2712 - 7 TMS

3.E.1.8.3  Homologue of anion-specific light-gated channel rhodopsin of 461 aas and 7 putative TMSs, lacking apparent channel activity (Govorunova et al. 2015). There are 7 N-terminal TMSs followed by a hydrophilic C-terminal half, residues 241 to end.
Example: Acr homologue of Guillardia theta
Protein: GUITHDRAFT_161302 (L1JUU4) - Uncharacterized protein - Guillardia theta CCMP2712 - 4 TMS

3.E.1.8.4  Synthetic anion-specific channelrhodopsin of 307 aas and 7 TMSs, derived from an anion channel of Guillardia theta (Govorunova et al. 2018).
Example: Channelrhodopsin of Guillardia theta
Protein: AXB27144 - AXB27144.1 anion channel rhodopsin, partial - synthetic construct - 7 TMS

3.E.1.8.5  Light-activated anion channel rhodopsin of 300 aas and 7 TMSs [synthetic construct]. It is very similar or identical to PsuACR_353, a light-gated anion-selective channel from the marine cryptophyte algae, Proteomonas sulcata, with the highest transport rate for nitrate (NO3-) (Kikuchi et al. 2021). A Thr residue in the third TMS, which corresponds to Cys102 in GtACR1, contributes to the preference for NO3-.
Example: PsuACR_353 of Proteomonas sulcata
Substrates: nitric acid
Protein: AXB27141 - AXB27141.1 anion channel rhodopsin, partial - synthetic construct - 6 TMS